EC 2.7.11.18: myosin-light-chain kinase (BRENDA) (part 11 of 12)

pH optimum:
- 6.5; Oryctolagus cuniculus [Pires 1977]
- 7 (assay at); Homo sapiens, Mus musculus, Gallus gallus, Rattus norvegicus [Geguchadze 2004, Adachi 2003, Horman 2008, Hong 2013]
- 7-8; Oryctolagus cuniculus [Pires 1974]
- 7.4 (assay at); Homo sapiens, Rattus norvegicus [Zhu 2008, Hong 2015, Li 2016]
- 7.5 (assay at); Dictyostelium discoideum, Homo sapiens, Oryctolagus cuniculus, Ovis aries [Tokumitsu 2004, Niggli 2006, Yang 2006, Injeti 2008]
- 7.6 (assay at); Gallus gallus [Alcala 2016]
- 7.8-8; Gallus gallus [Bailin 1984]
- 8.1; Bos taurus [Walsh 1979]

pH range:
- 5.7-8.2 (about half-maximal activity at pH 5.7 and 8.2, with a small shoulder of 77% of maximal activity at 7-7.5); Oryctolagus cuniculus [Pires 1977]
- 6.3-9.2 (about half-maximal activity at pH 6.3 and 9.2); Oryctolagus cuniculus [Nagamoto 1984]
- 6.8-8.8 (about half-maximal activity at pH 6.8 and about 75% of maximal activity at pH 8.8); Bos taurus [Walsh 1979]

Temperature optimum:
- 22 °C (assay at); Dictyostelium discoideum, Meleagris gallopavo, Homo sapiens, Ovis aries [Tan 1990, Pato 1991]
- 22-24 °C (assay at); Rattus norvegicus [Li 2016]
- 23-25 °C (assay at); Homo sapiens [Hathaway 1979]
- 24 °C (assay at); Meleagris gallopavo [Adelstein 1981]
- 25 °C (assay at); Oryctolagus cuniculus, Gallus gallus, Homo sapiens [Pires 1974, Pires 1977, Nagamoto 1984, Hong 2013, Alcala 2016, Hong 2015]
- 28 °C (assay at); Gallus gallus [Nakanishi 1992, Nakanishi 1989]
- 30 °C (assay at); Oryctolagus cuniculus, Bos taurus, Rattus norvegicus, Gallus gallus, Homo sapiens, Dictyostelium discoideum, Mus musculus [Pires 1974, Walsh 1979, Wolf 1980, Bartelt 1987, Bissonnette 1989, Jinsart 1991a, Adachi 2003, Tokumitsu 2004, Yang 2006, Horman 2008, Zhu 2008]
- 37 °C (assay at); Homo sapiens, Ovis aries [Wadgaonkar 2003, Niggli 2006, Injeti 2008]

pI:
- 5 (isoelectric focusing, pH 3-10, 4% polyacrylamide gel or flat bed isoelectric focusing with Sephadex G-200); Oryctolagus cuniculus [Nagamoto 1984]

pH stability:
- 5 (30-60 min, about 50% loss of activity); Bos taurus [Walsh 1979]
- 5 (rapid inactivation below); Oryctolagus cuniculus [Pires 1977, Nagamoto 1984]
- 6.3-8 (stable in 10% sucrose); Oryctolagus cuniculus [Pires 1977]

Stability:
- EGTA prevents Ca2+-dependent proteolysis during initial purification; Meleagris gallopavo [Adelstein 1981]
- glycerol and Tween 40 stabilize; Bos taurus [Bartelt 1987]
- MgCl2 is critical for kinase extraction from myofibrils; Meleagris gallopavo [Adelstein 1981]
- protease inhibitors stabilize during purification; Meleagris gallopavo, Homo sapiens, Ovis aries, Rattus norvegicus [Pato 1991, Bissonnette 1989, Adelstein 1982]
- protease inhibitors with broad specificity and glycerol stabilize during initial purification, unstable to further purification; Bos taurus [Serventi 1986]
- repeated freeze-thawing decreases activity; Meleagris gallopavo, Homo sapiens, Rattus norvegicus, Sus scrofa, Bos taurus, Oryctolagus cuniculus [Adelstein 1982, Conti 1991]
- unstable upon lyophilization; Oryctolagus cuniculus, Bos taurus [Nagamoto 1984, Bartelt 1987]

Storage:
- -20°C, in 5% w/v sucrose, several weeks; Oryctolagus cuniculus [Conti 1991]
- -20°C, quite unstable on storage; Sus scrofa [Higashi 1983]
- -30°C, 30% loss of activity within 3 weeks; Meleagris gallopavo [Adelstein 1981]
- -70°C, 1% bovine serum albumin, more than 2 months; Rattus norvegicus [Bissonnette 1989]
- -70°C, at least 6 months; Meleagris gallopavo [Adelstein 1981]
- proteolysis occurs even on storage at -80°C, myometrium enzyme; Ovis aries [Pato 1991]

Crystal structure:
- isolution structure of a calmodulin-target peptide complex by multidimensional NMR; Oryctolagus cuniculus [Ikura 1992]
- twitchin kinase, bilobal structure analysis; Mammalia [Kemp 1994]

Cloning:
- cDNA, expressed in COS cells; Oryctolagus cuniculus [Herring 1990]
- DNA and amino acid sequence determination and analysis; Gallus gallus [Nakamura 2008]
- DNA and amino acid sequence determination and analysis, expression analysis in cardiac smooth muscle, overview, expression of HA-tagged MLCK; Mus musculus [Chan 2008]
- DNA and amino acid sequence determination and analysis, expressionin HEK-293 cells, co-expression with TRPC5 from Drosophila melanogaster; Homo sapiens [Shimizu 2006]
- DNA sequence determination and analysis of splicing variant 1 of long endothelial enzyme, large scale expression of endothelial isozyme MLCK1 in Spodoptera frugiperda Sf9 cells via Baculovirus transfection system; Homo sapiens [Clayburgh 2004]
- DNA sequence determination and analysis of splicing variant 2 of long endothelial enzyme, large scale expression of endothelial isozyme MLCK2 in Spodoptera frugiperda Sf9 cells via Baculovirus transfection system; Homo sapiens [Clayburgh 2004]
- DNA sequence determination and analysis, overexpression in Escherichia coli strain XL-1 Blue; Homo sapiens [Zhu 2003]
- domain organization of chicken gizzard myosin light chain kinase deduced from a cloned cDNA; Gallus gallus [Guerriero 1986]
- expressed in Escherichia coli BL21(DE3) cells; Gallus gallus, Bos taurus [Xie 2009]
- expression as His-tagged protein; Homo sapiens [Dudek 2002]
- expression in A7r5 rat thoracic aorta smooth muscle cells as GFP-fusion protein; Oryctolagus cuniculus [Lin 1999]
- expression in BL21(DE3) cells as GFP fusion protein; Gallus gallus [Smith 2002]
- expression in COS cells; Oryctolagus cuniculus [Gallagher 1991a]
- expression in COS-7 african green monkey kidney cells; Oryctolagus cuniculus [Padre 2000]
- expression in COS-cells; Oryctolagus cuniculus [Gallagher 1991a]
- expression in Sf9 insect cells; Oryctolagus cuniculus [Gao 1995]
- expression in transgenic mice, expression in COS cells; Oryctolagus cuniculus [Ryder 2007]
- expression of a C-terminal enzyme fragment comprising residues 860-1176 as GST-fusion protein in Escherichia coli strain Bl21(DE3), the GST-tag slightly reduces the activity of the recombinant enzyme fragment compared to the untagged fragment; Bos taurus [Gao 2003]
- expression of calmodulin-independent mutant MLCK1745 and of MLVKATPdel mutant in African green monkey kidney CV1 fibroblasts as V5-epitope- and His-tagged proteins; Homo sapiens [Wadgaonkar 2003]
- expression of calmodulin-independent mutant MLCK1745, lacking the C-terminal part including the autoinhibitory domain, and the myosin- and the calmodulin-binding sites, and of MLVKATPdel mutant with a defective ATP-binding site in bovine pulmonary artery endothelial cells BPAEC as V5-epitope-tagged proteins; Homo sapiens [Wadgaonkar 2005a]
- expression of epitope-tagged endothelial isozyme in endothelial cells, expression of GST-fusion isozyme EC MLCK in bacteria, expression of endothelial iszyme EC MLCK and macrophage migration inhibition factor MIF in the yeast two-hybrid system, overview; Homo sapiens [Wadgaonkar 2005b]
- expression of GFP-tagged enzyme in HeLa cells; Homo sapiens [Dulyaninova 2004]
- expression of His6-tagged MLCK-210 nad His-tagged N452-MLCK in Escherichia coli, expression of GFP-tagged MLCK-210 and GFP-tagged N452-MLCK in CV-1 African green monkey kidney cells; Gallus gallus [Kudryashov 2004]
- expression of the long isozyme L-MLCK in murine NIH3T3 cells, expression of GFP-tagged wild-type and mutant isozymes in COS-7 cells and as His-tagged proteins in Escherichia coli strain BL21(DE3); Oryctolagus cuniculus [Yang 2006]
- expression of wild-type and dominant-negative MLCK in untransformed and Ras-transformed MCF-10A cells; Mus musculus [Connell 2006]
- expression of wild-type full-length MLCK and of several enzyme fragments in Escherichia coli with the use of a cold-shock promoter; Bos taurus [Nakamura 2008]
- gene Mlck, expression analysis, transgenic expression in mice bladder smooth muscle via adenoviral transfection; Mus musculus [He 2008]
- gene Myl12b, analysis of MLCK, L-type (CaV1.2), P/Q-type (CaV2.1), and T-type (CaV3.1) voltage-dependent Ca2+ channels and RPL32 mRNA expression by real-time quantitative-PCR; Rattus norvegicus [Martinsen 2014]
- gene MYLK, DNA and amino acid sequence determination and analysis of wild-type and single nucleotide mutants, genotyping; Homo sapiens [Christie 2008]
- gene MYLK, recombinant expression of wild-type and truncated enzyme, the latter comprising the N-terminal 75 residues of MLCK; Homo sapiens [Hong 2015]
- gene Mylk, the MLCK locus encodes three transcripts from alternative promoters and produces two MLCK isoforms (short MLCK and long MLCK) and a C-terminal Ig module (telokin). Long MLCK (L-MLCK) is identical to short MLCK (S-MLCK) apart from a unique N-terminal extension containing two extra DFRXXL motifs and six Ig modules; Mus musculus [Chen 2014]
- gene mylk1, located on chromosome 16, contains at least 31 exons, DNA and amino acid sequence determination and analysis, genetic structure and regulation, the serum response factor myocardin plays a central role in regulating mylk1 gene expression, a highly conserved CArG element within 130-kDa MLCK intron 1 is important for promoter activity binding activation factors like myocardin, homebox proteins, GATA family members, and the thyrotroph embryonic factor, regulation model, overview; Mus musculus [Herring 2006]
- gene Mylk3, two isoforms X1 and isoform X2, DNA and amino acid sequence determination and analysis, sequence comparions; Mus musculus [Taniguchi 2015]
- gene mylk5, expression analysis; Danio rerio [Lou 2015]
- genes MYLK2 and MYLK3, DNA and amino acid sequence determination and analysis, expression analysis in heart; Danio rerio [Seguchi 2007]
- genes MYLK2 and MYLK3, DNA and amino acid sequence determination and analysis, expression analysis in heart, sequence comparisons; Homo sapiens [Seguchi 2007]
- isolation of cDNA; Rattus norvegicus, Bos taurus [Roush 1988, Kobayashi 1992]
- obscurin-associated kinase, DNA and amino acid sequence determination, sequence and expression analysis and comparison, both the mouse and human obscurinassociated kinase-like transcripts also share a conserved putative translation initiation site, overview. Expression in Escherichia coli strain BL21(DE3); Homo sapiens [Borisov 2008]
- recombinant expression of FLAG-tagged N27-157 wild-type or phospho-mutant S140A/S149A constructs in HeLa cells; Gallus gallus [Vilitkevich 2015]
- sequence and expression analysis and comparison, both the mouse and human obscurinassociated kinase-like transcripts also share a conserved putative translation initiation site, overview; Mus musculus [Borisov 2008]
- sequence and expression analysis and comparison, overview; Rattus norvegicus [Borisov 2008]
- skeletal muscle enzyme; Gallus gallus [Leachman 1992]
- stable expression of a constructed Ca2+/calmodulin-dependent fluorescent biosensor MLCK in HEK-293 cells; Homo sapiens [Geguchadze 2004]
- telokin, the carboxyl terminus of the smooth muscle myosin light chain kinase which is expressed as an independent protein; Oryctolagus cuniculus [Gallagher 1991b]
- the full-length enzyme as well as a truncated form lacking the putative auto-inhibitory domain are expressed in bacterial cells; Dictyostelium discoideum [Tan 1991]
- transient expression as GFP fusion protein in A7r5, HeLa, NIH3T3 or COS-7 cells; Gallus gallus [Smith 2002]
- two major nmMLCK splice variants, nmMLCK1 (about 211 kDa) and nmMLCK2 (about 203 kDa), differ by 69 amino acids within exon 11 (partially deleted in nmMLCK2), a stretch that contains the highly phosphorylated Y464 and Y471. Recombinant expression of wild-type and mutant isozymes nmMLCK1 in Escherichia coli strain BL21(DE3), recombinant expression of Flag-tagged nmMLCK1, recombinant expression of two variants of the 1-494aa segments, wild type (P21-S147-V261)-1-494-biotin and a single SNP (P147)-1-494-biotin; Homo sapiens [Shen 2015]

Purification:
- affinity chromatography on calmodulin-Sepharose; Oryctolagus cuniculus, Meleagris gallopavo [Nagamoto 1984, Adelstein 1981]
- butyl-Toyopearl column chromatography and Sephacryl S-200 gel filtration; Gallus gallus [Xie 2009]
- calmodulin-Sepharose column chromatography, DEAE 650M Toyopearl column chromatography, and Superose 6 gel filtration; Bos taurus [Xie 2009]
- native enzyme from gizzard muscle; Gallus gallus [Nakamura 2008]
- partial; Oryctolagus cuniculus, Rattus norvegicus [Pires 1974, Bissonnette 1989, Conti 1991]
- partial, affinity chromatography on calmodulin-Sepharose; Homo sapiens [Hathaway 1979]
- partially from eosinophils; Homo sapiens [Adachi 2003]
- purified to homogeneity from a number of vertebrate muscles and partially purified from non-muscle tissues; Gallus gallus, Meleagris gallopavo, Cavia porcellus, Homo sapiens, Rattus norvegicus, Bos taurus, Canis lupus familiaris [Stull 1986]
- recombinant GFP-fusion enzyme from HeLa cells; Homo sapiens [Dulyaninova 2004]
- recombinant GST-fusion isozyme EC MLCK by affinity chromatgraphy; Homo sapiens [Wadgaonkar 2005b]
- recombinant GST-tagged C-terminal enzyme fragment by glutathione affinity chromatography; Bos taurus [Gao 2003]
- recombinant His-tagged wild-type and mutant isozymes from Escherichia coli strain Bl21(DE3) by nickel affinity chromatograpyh; Oryctolagus cuniculus [Yang 2006]
- recombinant wild-type and mutant enzymes from transfected bovine endothelial cells; Homo sapiens [Wadgaonkar 2005a]
- recombinant wild-type and mutant isozymes nmMLCK1 from Escherichia coli strain BL21(DE3) by chromatography on a chitin column and dialysis; Homo sapiens [Shen 2015]

Application:
- medicine (long isozyme MLCK-210 is a potential therapeutic target in the treatment of burn edema); Mus musculus [Reynoso 2007]
- medicine (therapeutic inhibition via specific chemical inhibitors of endothelial isozyme, i.e. 11-(3-chloro-6-immino-6H-pyridazin-1-yl)-undecanoic acid (6-phenyl-pyridazin-3-yl)-amide, represents an important new target for the treatment of inflammatory lung disease with less side effects than other therapies); Mus musculus [Tinsley 2004]

Names used:
- cf. EC 2.7.11.17; Oryctolagus cuniculus, Homo sapiens [Ryder 2007, Shimizu 2006]
- Ca2+-calmodulin-dependent myosin light chain kinase; Homo sapiens [Shimizu 2006]
- Ca2+-dependent kinase myosin light chain kinase; Rattus norvegicus [Martinsen 2014]
- cardiac myosin light chain kinase; Mus musculus [Taniguchi 2015]
- cardiac-MLCK; Homo sapiens, Danio rerio [Seguchi 2007]
- cardiac-specific myosin light chain kinase; Mus musculus [Chan 2008]
- cardiac-specific myosin regulatory light chain kinase; Homo sapiens [Kamikubo 2020]
- cMLCK; Mus musculus, Homo sapiens [Taniguchi 2015, Kamikubo 2020]
- cMLKCk (cardiac myosin light chain kinase); Rattus norvegicus [Takashima 2009]
- DNA-dependent protein kinase catalytic subunit; Oryctolagus cuniculus [Davis 2001, Herring 1990, Ikura 1992, Takio 1985, Takio 1986]
- EC MLCK; Homo sapiens [Wadgaonkar 2003, Wadgaonkar 2005a, Wadgaonkar 2005b]
- endothelial cell myosin light chain kinase; Homo sapiens [Wadgaonkar 2005a, Wadgaonkar 2005b]
- endothelial MLCK; Mus musculus, Homo sapiens [Tinsley 2004]
- endothelial myosin light chain kinase; Mus musculus, Homo sapiens [Tinsley 2004]
- high molecular weight myosin light chain kinase; Gallus gallus [Vilitkevich 2015]
- im:7148400; Danio rerio [Lou 2015]
- long chain myosin light chain kinase; Mus musculus [Reynoso 2007]
- long myosin light chain kinase; Homo sapiens [Dulyaninova 2004]
- MLC kinase; Homo sapiens, Mus musculus, Rattus norvegicus [Grimm 2005, Chilcoat 2008, Zhu 2008, Feighery 2008, Watari 2017]
- MLC-kinase; Rattus norvegicus [Fajmut 2008]

References:
[Kemp 1994] Kemp, B.E.; Parker, M.W.; Hu, S.; Tiganis, T.; House, C. Substrate and pseudosubstrate interactions with protein kinases: determinants of specificity (1994), Trends Biochem. Sci., 19, 440-444.
[Davis 2001] Davis, J.S.; Hassanzadeh, S.; Winitsky, S.; Lin, H.; Satorius, C.; Vemuri, R.; Aletras, A.H.; Wen, H.; Epstein, N.D. The overall pattern of cardiac contraction depends on a spatial gradient of myosin regulatory light chain phosphorylation (2001), Cell, 107, 631-641.
[Herring 1990] Herring, B.P.; Stull, J.T.; Gallagher, P.J. Domain characterization of rabbit skeletal muscle myosin light chain kinase (1990), J. Biol. Chem., 265, 1724-1730.
[Ikura 1992] Ikura, M.; Clore, G.M.; Gronenborn, A.M.; Zhu, G.; Klee, C.B.; Bax, A. Solution structure of a calmodulin-target peptide complex by multidimensional NMR (1992), Science, 256, 632-638.
[Takio 1985] Takio, K.; Blumenthal, D.K.; Edelman, A.M.; Walsh, K.A.; Krebs, E.G.; Titani, K. Amino acid sequence of an active fragment of rabbit skeletal muscle myosin light chain kinase (1985), Biochemistry, 24, 6028-6037.
[Takio 1986] Takio, K.; Blumenthal, D.K.; Walsh, K.A.; Titani, K.; Krebs, E.G. Amino acid sequence of rabbit skeletal muscle myosin light chain kinase (1986), Biochemistry, 25, 8049-8057.
[Guerriero 1986] Guerriero, V.Jr.; Russo, M.A.; Olson, N.J.; Putkey, J.A.; Means, A.R. Domain organization of chicken gizzard myosin light chain kinase deduced from a cloned cDNA (1986), Biochemistry, 25, 8372-8381.
[Roush 1988] Roush, C.L.; Kennelly, P.J.; Glaccum, M.B.; Helfman, D.M.; Scott, J.D.; Krebs, E.G. Isolation of the cDNA encoding rat skeletal muscle myosin light chain kinase. Sequence and tissue distribution (1988), J. Biol. Chem., 263, 10510-10516.
[Tan 1991] Tan, J.L.; Spudich, J.A. Characterization and bacterial expression of the Dictyostelium myosin light chain kinase cDNA. Identification of an autoinhibitory domain (1991), J. Biol. Chem., 266, 16044-16049.
[Tan 1990] Tan, J.L.; Spudich, J.A. Dictyostelium myosin light chain kinase. Purification and characterization (1990), J. Biol. Chem., 265, 13818-13824.
[Gallagher 1991a] Gallagher, P.J.; Herring, B.P.; Griffin, S.A.; Stull, J.T. Molecular characterization of a mammalian smooth muscle myosin light chain kinase [published erratum appears in J Biol Chem 1992 May 5;267(13):9450] (1991), J. Biol. Chem., 266, 23936-23944.
[Gallagher 1991b] Gallagher, P.J.; Herring, B.P. The carboxyl terminus of the smooth muscle myosin light chain kinase is expressed as an independent protein, telokin (1991), J. Biol. Chem., 266, 23945-23952.
[Kobayashi 1992] Kobayashi, H.; Inoue, A.; Mikawa, T.; Kuwayama, H.; Hotta, Y.; Masaki, T.; Ebashi, S. Isolation of cDNA for bovine stomach 155 kDa protein exhibiting myosin light chain kinase activity (1992), J. Biochem., 112, 786-791.
[Pires 1974] Pires, E.; Perry, S.V.; Thomas, M.A.W. Myosin light-chain kinase, a new enzyme from striated muscle (1974), FEBS Lett., 41, 292-296.
[Pires 1977] Pires, E.M.V.; Perry, S.V. Purification and properties of myosin light-chain kinase from fast skeletal muscle (1977), Biochem. J., 167, 137-146.
[Nagamoto 1984] Nagamoto, H.; Yagi, K. Properties of myosin light chain kinase prepared from rabbit skeletal muscle by an improved method (1984), J. Biochem., 95, 1119-1130.
[Hathaway 1979] Hathaway, D.R.; Adelstein, R.S. Human platelet myosin light chain kinase requires the calcium-binding protein calmodulin for activity (1979), Proc. Natl. Acad. Sci. USA, 76, 1653-1657.
[Serventi 1986] Serventi, I.M.; Coffee, C.J. Characterization of myosin light-chain kinase from bovine adrenal medulla (1986), Arch. Biochem. Biophys., 245, 379-388.
[Walsh 1979] Walsh, M.P.; Vallet, B.; Autric, F.; Demaille, J.G. Purification and characterization of bovine cardiac calmodulin-dependent myosin light chain kinase (1979), J. Biol. Chem., 254, 12136-12144.
[Wolf 1980] Wolf, H.; Hofmann, F. Purification of myosin light chain kinase from bovine cardiac muscle (1980), Proc. Natl. Acad. Sci. USA, 77, 5852-5855.
[Bartelt 1987] Bartelt, D.C.; Moroney, S.; Wolff, D.J. Purification, characterization and substrate specificity of calmodulin-dependent myosin light-chain kinase from bovine brain (1987), Biochem. J., 247, 747-756.
[Pato 1991] Pato, M.D.; Lye, S.J.; Kerc, E. Purification and characterization of pregnant sheep myometrium myosin light chain kinase (1991), Arch. Biochem. Biophys., 287, 24-32.
[Higashi 1983] Higashi, K.; Fukunaga, K.; Matsui, K.; Maeyama, M.; Miyamoto, E. Purification and characterization of myosin light-chain kinase from porcine myometrium and its phosphorylation and modulation by cyclic AMP-dependent protein kinase (1983), Biochim. Biophys. Acta, 747, 232-240.
[Bissonnette 1989] Bissonnette, M.; Kuhn, D.; de Lanerolle, P. Purification and characterization of myosin light-chain kinase from the rat pancreas (1989), Biochem. J., 258, 739-747.
[Adelstein 1981] Adelstein, R.S.; Klee, C.B. Purification and characterization of smooth muscle myosin light chain kinase (1981), J. Biol. Chem., 256, 7501-7509.
[Adelstein 1982] Adelstein, R.S.; Klee, C.B. Purification of smooth muscle myosin light-chain kinase (1982), Methods Enzymol., 85, 298-308.
[Conti 1991] Conti, M.A.; Adelstein, R.S. Purification and properties of myosin light chain kinases (1991), Methods Enzymol., 196, 34-47.
[Leachman 1992] Leachman, S.A.; Gallagher, P.J.; Herring, B.P.; McPhaul, M.J.; Stull, J.T. Biochemical properties of chimeric skeletal and smooth muscle myosin light chain kinases (1992), J. Biol. Chem., 267, 4930-4938.
[Bailin 1984] Bailin, G. Structure and function of a calmodulin-dependent smooth muscle myosin light chain kinase (1984), Experientia, 40, 1185-1188.
[Jinsart 1991a] Jinsart, W.; Ternai, B.; Polya, G.M. Inhibition of wheat embryo calcium-dependent protein kinase and avian myosin light chain kinase by flavonoids and related compounds (1991), Biol. Chem. Hoppe-Seyler, 372, 819-827.
[Nakanishi 1992] Nakanishi, S.; Kakita, S.; Takahashi, I.; Kawahara, K.; Tsukada, E.; Sano, T.; Yamada, K.; Yoshida, M.; Kase, H.; Matsuda, Y.; Hashimoto, Y.; Nonomura, Y. Wortmannin, a microbial product inhibitor of myosin light chain kinase (1992), J. Biol. Chem., 267, 2157-2163.
[Nakanishi 1989] Nakanishi, S.; Ando, K.; Kawamoto, I.; Matsuda, Y. MS-347a, a new inhibitor of myosin light chain kinase from Aspergillus sp. KY52178 (1989), J. Antibiot., 46, 1775-1781.
[Stull 1986] Stull, J.T.; Nunnally, M.H.; Michnoff, C.H in Calmoduline-dependent protein kinases (1986), The Enzymes, 3rd. Ed. (Boyer, P. D. , Krebs, E. G. , eds. ), 17, 113-166.
[Gao 1995] Gao, Z.H.; Zhi, G.; Herring, B.P.; Moomaw, C.; Deogny, L.; Slaughter, C.A.; Stull, J.T. Photoaffinity labeling of a peptide substrate to myosin light chain kinase (1995), J. Biol. Chem., 270, 10125-10135.
[Lin 1999] Lin, P.; Luby-Phelps, K.; Stull, J.T. Properties of filament-bound myosin light chain kinase (1999), J. Biol. Chem., 274, 5987-5994.
[Padre 2000] Padre, R.C.; Stull, J.T. Conformational requirements for Ca2+/calmodulin binding and activation of myosin light chain kinase (2000), FEBS Lett., 472, 148-152.
[Smith 2002] Smith, L.; Parizi-Robinson, M.; Zhu, M.S.; Zhi, G.; Fukui, R.; Kamm, K.E.; Stull, J.T. Properties of long myosin light chain kinase binding to F-actin in vitro and in vivo (2002), J. Biol. Chem., 277, 35597-35604.
[Dudek 2002] Dudek, S.M.; Birukov, K.G.; Zhan, X.; Garcia, J.G.N. Novel interaction of cortactin with endothelial cell myosin light chain kinase (2002), Biochem. Biophys. Res. Commun., 298, 511-519.
[Gao 2003] Gao, Y.; Kawano, K.; Yoshiyama, S.; Kawamichi, H.; Wang, X.; Nakamura, A.; Kohama, K. Myosin light chain kinase stimulates smooth muscle myosin ATPase activity by binding to the myosin heads without phosphorylating the myosin light chain (2003), Biochem. Biophys. Res. Commun., 305, 16-21.
[Grimm 2005] Grimm, M.; Haas, P.; Willipinski-Stapelfeldt, B.; Zimmermann, W.H.; Rau, T.; Pantel, K.; Weyand, M.; Eschenhagen, T. Key role of myosin light chain (MLC) kinase-mediated MLC2a phosphorylation in the alpha 1-adrenergic positive inotropic effect in human atrium (2005), Cardiovasc. Res., 65, 211-220.
[Kudryashov 2004] Kudryashov, D.S.; Stepanova, O.V.; Vilitkevich, E.L.; Nikonenko, T.A.; Nadezhdina, E.S.; Shanina, N.A.; Lukas, T.J.; Van Eldik, L.J.; Watterson, D.M.; Shirinsky, V.P. Myosin light chain kinase (210 kDa) is a potential cytoskeleton integrator through its unique N-terminal domain (2004), Exp. Cell Res., 298, 407-417.
[Dulyaninova 2004] Dulyaninova, N.G.; Bresnick, A.R. The long myosin light chain kinase is differentially phosphorylated during interphase and mitosis (2004), Exp. Cell Res., 299, 303-314.
[Geguchadze 2004] Geguchadze, R.; Zhi, G.; Lau, K.S.; Isotani, E.; Persechini, A.; Kamm, K.E.; Stull, J.T. Quantitative measurements of Ca(2+)/calmodulin binding and activation of myosin light chain kinase in cells (2004), FEBS Lett., 557, 121-124.
[Adachi 2003] Adachi, T.; Stafford, S.; Kayaba, H.; Chihara, J.; Alam, R. Myosin light chain kinase mediates eosinophil chemotaxis in a mitogen-activated protein kinase-dependent manner (2003), J. Allergy Clin. Immunol., 111, 113-116.
[Tokumitsu 2004] Tokumitsu, H.; Hatano, N.; Inuzuka, H.; Ishikawa, Y.; Uyeda, T.Q.; Smith, J.L.; Kobayashi, R. Regulatory mechanism of Dictyostelium myosin light chain kinase A (2004), J. Biol. Chem., 279, 42-50.
[Clayburgh 2004] Clayburgh, D.R.; Rosen, S.; Witkowski, E.D.; Wang, F.; Blair, S.; Dudek, S.; Garcia, J.G.; Alverdy, J.C.; Turner, J.R. A differentiation-dependent splice variant of myosin light chain kinase, MLCK1, regulates epithelial tight junction permeability (2004), J. Biol. Chem., 279, 55506-55513.
[Wadgaonkar 2003] Wadgaonkar, R.; Nurmukhambetova, S.; Zaiman, A.L.; Garcia, J.G. Mutation analysis of the non-muscle myosin light chain kinase (MLCK) deletion constructs on CV1 fibroblast contractile activity and proliferation (2003), J. Cell. Biochem., 88, 623-634.
[Wadgaonkar 2005a] Wadgaonkar, R.; Linz-McGillem, L.; Zaiman, A.L.; Garcia, J.G. Endothelial cell myosin light chain kinase (MLCK) regulates TNFalpha-induced NFkappaB activity (2005), J. Cell. Biochem., 94, 351-364.
[Wadgaonkar 2005b] Wadgaonkar, R.; Dudek, S.M.; Zaiman, A.L.; Linz-McGillem, L.; Verin, A.D.; Nurmukhambetova, S.; Romer, L.H.; Garcia, J.G. Intracellular interaction of myosin light chain kinase with macrophage migration inhibition factor (MIF) in endothelium (2005), J. Cell. Biochem., 95, 849-858.
[Tinsley 2004] Tinsley, J.H.; Yuan, S.Y.; Wilson, E. Isoform-specific knockout of endothelial myosin light chain kinase: closing the gap on inflammatory lung disease (2004), Trends Pharmacol. Sci., 25, 64-66.
[Zhu 2003] Zhu, H.Q.; Wang, Y.; Hu, R.L.; Ren, B.; Zhou, Q.; Jiang, Z.K.; Gui, S.Y. Distribution and expression of non-muscle myosin light chain kinase in rabbit livers (2003), World J. Gastroenterol., 9, 2715-2719.
[Herring 2006] Herring, B.P.; El-Mounayri, O.; Gallagher, P.J.; Yin, F.; Zhou, J. Regulation of and telokin expression in smooth muscle tissues (2006), Am. J. Physiol., 291, C817-C827.
[Niggli 2006] Niggli, V.; Schmid, M.; Nievergelt, A. Differential roles of Rho-kinase and myosin light chain kinase in regulating shape, adhesion, and migration of HT1080 fibrosarcoma cells (2006), Biochem. Biophys. Res. Commun., 343, 602-608.
[Yang 2006] Yang, C.X.; Chen, H.Q.; Chen, C.; Yu, W.P.; Zhang, W.C.; Peng, Y.J.; He, W.Q.; Wei, D.M.; Gao, X.; Zhu, M.S. Microfilament-binding properties of N-terminal extension of the isoform of smooth muscle long myosin light chain kinase (2006), Cell Res., 16, 367-376.
[Ryder 2007] Ryder, J.W.; Lau, K.S.; Kamm, K.E.; Stull, J.T. Enhanced skeletal muscle contraction with myosin light chain phosphorylation by a calmodulin-sensing kinase (2007), J. Biol. Chem., 282, 20447-20454.
[Connell 2006] Connell, L.E.; Helfman, D.M. Myosin light chain kinase plays a role in the regulation of epithelial cell survival (2006), J. Cell Sci., 119, 2269-2281.
[Seguchi 2007] Seguchi, O.; Takashima, S.; Yamazaki, S.; Asakura, M.; Asano, Y.; Shintani, Y.; Wakeno, M.; Minamino, T.; Kondo, H.; Furukawa, H.; Nakamaru, K.; Naito, A.; Takahashi, T.; Ohtsuka, T.; Kawakami, K.; Isomura, T.; Kitamura, S.; Tomoike, H.; Mochizuki, N.; Kitakaze, M. A cardiac myosin light chain kinase regulates sarcomere assembly in the vertebrate heart (2007), J. Clin. Invest., 117, 2812-2824.
[Shimizu 2006] Shimizu, S.; Yoshida, T.; Wakamori, M.; Ishii, M.; Okada, T.; Takahashi, M.; Seto, M.; Sakurada, K.; Kiuchi, Y.; Mori, Y. Ca2+-calmodulin-dependent myosin light chain kinase is essential for activation of TRPC5 channels expressed in HEK293 cells (2006), J. Physiol., 570, 219-235.
[Reynoso 2007] Reynoso, R.; Perrin, R.M.; Breslin, J.W.; Daines, D.A.; Watson, K.D.; Watterson, D.M.; Wu, M.H.; Yuan, S. A role for long chain myosin light chain kinase (MLCK-210) in microvascular hyperpermeability during severe burns (2007), Shock, 28, 589-595.
[Injeti 2008] Injeti, E.R.; Sandoval, R.J.; Williams, J.M.; Smolensky, A.V.; Ford, L.E.; Pearce, W.J. Maximal stimulation-induced in situ myosin light chain kinase activity is upregulated in fetal compared to adult ovine carotid arteries (2008), Am. J. Physiol. Heart Circ. Physiol., 295, H2289-H2298.
[Nakamura 2008] Nakamura, A.; Xie, C.; Zhang, Y.; Gao, Y.; Wang, H.H.; Ye, L.H.; Kishi, H.; Okagaki, T.; Yoshiyama, S.; Hayakawa, K.; Ishikawa, R.; Kohama, K. Role of non-kinase activity of myosin light-chain kinase in regulating smooth muscle contraction, a review dedicated to Dr. Setsuro Ebashi (2008), Biochem. Biophys. Res. Commun., 369, 135-143.
[Chan 2008] Chan, J.Y.; Takeda, M.; Briggs, L.E.; Graham, M.L.; Lu, J.T.; Horikoshi, N.; Weinberg, E.O.; Aoki, H.; Sato, N.; Chien, K.R.; Kasahara, H. Identification of cardiac-specific myosin light chain kinase (2008), Circ. Res., 102, 571-580.
[Christie 2008] Christie, J.D.; Ma, S.F.; Aplenc, R.; Li, M.; Lanken, P.N.; Shah, C.V.; Fuchs, B.; Albelda, S.M.; Flores, C.; Garcia, J.G. Variation in the myosin light chain kinase gene is associated with development of acute lung injury after major trauma (2008), Crit. Care Med., 36, 2794-2800.
[He 2008] He, W.Q.; Peng, Y.J.; Zhang, W.C.; Lv, N.; Tang, J.; Chen, C.; Zhang, C.H.; Gao, S.; Chen, H.Q.; Zhi, G.; Feil, R.; Kamm, K.E.; Stull, J.T.; Gao, X.; Zhu, M.S. Myosin light chain kinase is central to smooth muscle contraction and required for gastrointestinal motility in mice (2008), Gastroenterology, 135, 610-620.
[Horman 2008] Horman, S.; Morel, N.; Vertommen, D.; Hussain, N.; Neumann, D.; Beauloye, C.; El Najjar, N.; Forcet, C.; Viollet, B.; Walsh, M.P.; Hue, L.; Rider, M.H. AMP-activated protein kinase phosphorylates and desensitizes smooth muscle myosin light chain kinase (2008), J. Biol. Chem., 283, 18505-18512.
[Borisov 2008] Borisov, A.B.; Raeker, M.O.; Russell, M.W. Developmental expression and differential cellular localization of obscurin and obscurin-associated kinase in cardiac muscle cells (2008), J. Cell. Biochem., 103, 1621-1635.
[Chilcoat 2008] Chilcoat, C.D.; Sharief, Y.; Jones, S.L. Tonic protein kinase A activity maintains inactive beta2 integrins in unstimulated neutrophils by reducing myosin light-chain phosphorylation: role of myosin light-chain kinase and Rho kinase (2008), J. Leukoc. Biol., 83, 964-971.
[Zhu 2008] Zhu, H.Q.; Cheng, X.W.; Xiao, L.L.; Jiang, Z.K.; Zhou, Q.; Gui, S.Y.; Wei, W.; Wang, Y. Melatonin prevents oxidized low-density lipoprotein-induced increase of myosin light chain kinase activation and expression in HUVEC through ERK/MAPK signal transduction (2008), J. Pineal Res., 45, 328-334.
[Fajmut 2008] Fajmut, A.; Brumen, M. MLC-kinase/phosphatase control of Ca2+ signal transduction in airway smooth muscles (2008), J. Theor. Biol., 252, 474-481.
[Feighery 2008] Feighery, L.M.; Cochrane, S.W.; Quinn, T.; Baird, A.W.; OToole, D.; Owens, S.E.; ODonoghue, D.; Mrsny, R.J.; Brayden, D.J. Myosin light chain kinase inhibition: correction of increased intestinal epithelial permeability in vitro (2008), Pharm. Res., 25, 1377-1386.
[Takashima 2009] Takashima, S. Phosphorylation of myosin regulatory light chain by myosin light chain kinase, and muscle contraction (2009), Circ. J., 73, 208-213.
[Xie 2009] Xie, C.; Zhang, Y.; Wang, H.H.; Matsumoto, A.; Nakamura, A.; Ishikawa, R.; Yoshiyama, S.; Hayakawa, K.; Kohama, K.; Gao, Y. Calcium regulation of non-kinase and kinase activities of recombinant myosin light-chain kinase and its mutants (2009), IUBMB Life, 61, 1092-1098.
[Vilitkevich 2015] Vilitkevich, E.L.; Khapchaev, A.Y.; Kudryashov, D.S.; Nikashin, A.V.; Schavocky, J.P.; Lukas, T.J.; Watterson, D.M.; Shirinsky, V.P. Phosphorylation regulates interaction of 210-kDa myosin light chain kinase N-terminal domain with actin cytoskeleton (2015), Biochemistry (Moscow), 80, 1288-1297.
[Hong 2013] Hong, F.; Facemyer, K.C.; Carter, M.S.; Jackson, d.e.l..R.; Haldeman, B.D.; Ruana, N.; Sutherland, C.; Walsh, M.P.; Cremo, C.R.; Baker, J.E. Kinetics of myosin light chain kinase activation of smooth muscle myosin in an in vitro model system (2013), Biochemistry, 52, 8489-8500.
[Alcala 2016] Alcala, D.B.; Haldeman, B.D.; Brizendine, R.K.; Krenc, A.K.; Baker, J.E.; Rock, R.S.; Cremo, C.R. Myosin light chain kinase steady-state kinetics: comparison of smooth muscle myosin II and nonmuscle myosin IIB as substrates (2016), Cell Biochem. Funct., 34, 469-474.
[Martinsen 2014] Martinsen, A.; Dessy, C.; Morel, N. Regulation of calcium channels in smooth muscle: new insights into the role of myosin light chain kinase (2014), Channels, 8, 402-413.
[Chen 2014] Chen, C.; Tao, T.; Wen, C.; He, W.Q.; Qiao, Y.N.; Gao, Y.Q.; Chen, X.; Wang, P.; Chen, C.P.; Zhao, W.; Chen, H.Q.; Ye, A.P.; Peng, Y.J.; Zhu, M.S. Myosin light chain kinase (MLCK) regulates cell migration in a myosin regulatory light chain phosphorylation-independent mechanism (2014), J. Biol. Chem., 289, 28478-28488.
[Lou 2015] Lou, S.S.; Diz-Munoz, A.; Weiner, O.D.; Fletcher, D.A.; Theriot, J.A. Myosin light chain kinase regulates cell polarization independently of membrane tension or Rho kinase (2015), J. Cell Biol., 209, 275-288.
[Hong 2015] Hong, F.; Brizendine, R.K.; Carter, M.S.; Alcala, D.B.; Brown, A.E.; Chattin, A.M.; Haldeman, B.D.; Walsh, M.P.; Facemyer, K.C.; Baker, J.E.; Cremo, C.R. Diffusion of myosin light chain kinase on actin: A mechanism to enhance myosin phosphorylation rates in smooth muscle (2015), J. Gen. Physiol., 146, 267-280.
[Li 2016] Li, L.; Wu, X.; Yue, H.Y.; Zhu, Y.C.; Xu, J. Myosin light chain kinase facilitates endocytosis of synaptic vesicles at hippocampal boutons (2016), J. Neurochem., 138, 60-73.
[Shen 2015] Shen, K.; Ramirez, B.; Mapes, B.; Shen, G.R.; Gokhale, V.; Brown, M.E.; Santarsiero, B.; Ishii, Y.; Dudek, S.M.; Wang, T.; Garcia, J.G. Structure-function analysis of the non-muscle myosin light chain kinase (nmMLCK) isoform by NMR spectroscopy and molecular modeling: influence of MYLK variants (2015), PLoS ONE, 10, e0130515.
[Taniguchi 2015] Taniguchi, M.; Okamoto, R.; Ito, M.; Goto, I.; Fujita, S.; Konishi, K.; Mizutani, H.; Dohi, K.; Hartshorne, D.J.; Itoh, T. New isoform of cardiac myosin light chain kinase and the role of cardiac myosin phosphorylation in alpha1-adrenoceptor mediated inotropic response (2015), PLoS ONE, 10, e0141130.
[Watari 2017] Watari, A.; Sakamoto, Y.; Hisaie, K.; Iwamoto, K.; Fueta, M.; Yagi, K.; Kondoh, M. Rebeccamycin attenuates TNF-alpha-induced intestinal epithelial barrier dysfunction by inhibiting myosin light chain kinase production (2017), Cell. Physiol. Biochem., 41, 1924-1934 .
[Kamikubo 2020] Kamikubo, K.; Tsukamoto, O.; Uyama-Saito, Y.; Oya, R.; Tsubota, T.; Fujino, N.; Asano, Y.; Kato, H.; Matsuoka, K.; Takashima, S. Non-radioactive in vitro cardiac myosin light chain kinase assays (2020), J. Vis. Exp., 160, e61168 .